Complex: SCF(TIR1) ubiquitin ligase complex, variant CUL2-RBX1A-ASK7
Organism: Arabidopsis thaliana
Complex Portal accession: CPX-1563
Also called: CRL1 complex; Cullin-RING Ligase 1 complex; Cullin-RING ubiquitin Ligase 1 complex; Cullin-Really Interesting New Gene E3 Ligase 1; Cullin-RING E3 ubiquitin ligase 1; SCF-TIR1 ubiquitin-ligase complex
Assembly: Heterotetramer

SCF-TIR1 is a member of the SCF (Skp1-Cullin-F-box) E3 ubiquitin ligase family, which catalyse the last step of ubiquitination cascade, promoting transfer of ubiquitin from an E2 enzyme to form a covalent bond with a substrate lysine. It perceives auxin signal and degrades Aux/IAA transcription repressors.

Properties: CUL2 is elongated and functions as a scaffold in the complex. ASK7 binds to the N-terminal region of CUL2 and acts as an adapter recruiting the F-box protein TIR1 which binds to indole-3-acetic acid (IAA) and the substrate, Aux/IAA transcription repressors. RBX1A binds to the C-terminal cullin-homology domain of CUL2 and recruits E2 enzyme. The leucine-rich repeat domain of TIR1 contains an inositol hexakisphosphate co-factor and recognizes auxin and the Aux/IAA polypeptide substrate through a single surface pocket. Anchored to the base of the TIR1 pocket, auxin binds to a partially promiscuous site. Docked on top of auxin, the Aux/IAA substrate peptide occupies the rest of the TIR1 pocket and completely encloses the hormone-binding site. By filling in a hydrophobic cavity at the protein interface, auxin enhances the TIR1-substrate interactions by acting as a molecular glue.

Gene Ontology: response to auxin (GO:0009733); SCF ubiquitin ligase complex (GO:0019005); auxin-activated signaling pathway (GO:0009734)

Components:
1. myo-inositol hexakisphosphate (CHEBI:17401), 1 copy
2. zinc(2+) (CHEBI:29105), 3 copies
3. TIR1 (Protein TRANSPORT INHIBITOR RESPONSE 1, UniProt Q570C0), 1 copy
4. RBX1A (RING-box protein 1a, UniProt Q940X7), 1 copy
5. ASK7 (SKP1-like protein 7, UniProt Q9LSY0), 1 copy
6. CUL2 (Cullin-2, UniProt Q9SRZ0), 1 copy

Ligands: indole-3-acetic acid (IAA) (CHEBI:16411)
EC: 2.3.2.27
Evidence: biological system reconstruction evidence based on inference from background scientific knowledge used in manual assertion (ECO:0005547)
References: PMID 17410169, PMID 21554755